Dethiobiotin synthetase (bioD, b0778, UniProt P13000); also called DTB synthetase, DTBS, Dethiobiotin synthase

Organism: Escherichia coli K-12 MG1655
EC: 6.3.3.3
Location: Cytoplasm
General function: Involved in magnesium ion binding
Specific function: ATP + 7,8-diaminononanoate + CO(2) = ADP + phosphate + dethiobiotin

Reactions
7,8-Diaminononanoate + Adenosine triphosphate + Carbon dioxide => Dethiobiotin + Adenosine diphosphate + Phosphate + ADP

Metabolites
7,8-Diaminononanoate; Adenosine triphosphate; ADP; Carbon dioxide; Dethiobiotin; Hydrogen ion; Inorganic phosphate; Phosphate

Gene Ontology
Function: adenyl nucleotide binding; adenyl ribonucleotide binding; ATP binding; binding; catalytic activity; cation binding; cyclo-ligase activity; dethiobiotin synthase activity; ion binding; ligase activity; ligase activity, forming carbon-nitrogen bonds; magnesium ion binding; metal ion binding; nucleoside binding; purine nucleoside binding
Process: biotin biosynthetic process; biotin metabolic process; metabolic process; small molecule metabolic process; vitamin metabolic process; water-soluble vitamin metabolic process

References
PMID 7881906, PMID 8289297, PMID 9278503, PMID 16738553, PMID 8081756, PMID 9576910, PMID 9865950, PMID 3058702, PMID 10089457, PMID 9125495